Text mining of the figure suggests these Homo sapiens genes: PDK1, PTEN, TSC2, TSC1, RHEB
Text mining of the figure suggests these Mus musculus genes: Pdk1, Pten, Tsc2, Tsc1, Rheb, Mtor

Caption: Coupling between Akt-mediated cellular energy metabolism, cell survival and proliferation. Following activation by PI3K, PDK1, and mTORC2, Akt increases cellular ATP production by accelerating both glycolytic and oxidative metabolism. Akt may increase oxidative phosphorylation by enhancing metabolic coupling between glycolysis and oxidative phosphorylation through facilitation of mitochondrial hexokinase (mtHK; i.e. HKI and HKII) association with VDAC and mitochondria, and by as yet unknown mechanisms. By facilitating mtHK association with mitochondria, Akt increases cell survival. Akt also enhances glycolytic flux by multiple mechanisms. First, it increases glucose (Glc) uptake by increasing the expression of Glc transporters (GLUT1, GLUT2, and GLUT4), and, in some cases, by promoting translocation to the plasma membrane. Second, enhanced coupling between oxidative phosphorylation and glycolysis may also kinetically favor enhanced glycolytic flux. Third, hyperactive Akt activates mTORC1, which promotes HIF1α accumulation under normoxic conditions and increases GLUT1, HKII, and lactate dehydrogenase (LDH) abundance. The increased capacity for both Glc transport and phosphorylation results in increased glucose-6-phosphate (Glc-6-P) availability for utilization in both glycolysis and the pentose phosphate pathway (PPP). Fourth, Akt phosphorylates and activates phosphofructokinase-2 (PFK2), which leads to allosteric activation of phosphofructokinase-1 (PFK1) by the PFK2 product fructose-2,6-bisphosphate (Fru-2,6-P2 ). Citrate generated in the mitochondrial TCA cycle is exported to the cytoplasm, where it is utilized for acetyl-coA generation by ATP-citrate lyase (ACL), which is directly phosphorylated and activated by Akt. By increasing citrate utilization, Akt may help drive TCA cycle flux, in addition to providing precursors for lipid biosynthesis for new membrane generation. Finally, Akt-increased cellular ATP levels serve to maintain low AMPK activity, which is required for full mTORC1 activation. As the most critical downstream effector of Akt, mTORC1 is largely responsible for the contributions of Akt to cell growth, cell proliferation, and susceptibility to oncogenic transformation.
Paper: Is Akt the “Warburg kinase”?—Akt-energy metabolism interactions and oncogenesis. R. Brooks Robey, et al. Semin Cancer Biol. ;19(1):25. PMC2814453, F1
Pathway figure: Coupling between Akt-mediated cellular energy metabolism, cell survival and proliferation
